MNXR191904: reaction in the MetaNetX namespace

Reaction: 24-epicampesterol (MNXM35629) + Acceptor (MNXM8975) = a reduced two electron carrier (MNXM36) + 24-methylcholesta-5,24-dien-3beta-ol (MNXM8079)
Not balanced or not checked.
Compounds:
- 24-epicampesterol (MNXM35629; chebi:19809), C28H48O, charge 0, SMILES CC(C)[C@@H](C)CC[C@@H](C)[C@H]1CC[C@H]2[C@@H]3CC=C4C[C@@H](O)CC[C@]4(C)[C@H]3CC[C@]12C
- Acceptor (MNXM8975; keggC:C00028)
- a reduced two electron carrier (MNXM36; metacycM:Donor-H2), H4*, charge 0, SMILES [H][*]([H])([H])[H]
- 24-methylcholesta-5,24-dien-3beta-ol (MNXM8079; chebi:172991), C28H46O, charge 0, SMILES CC(C)=C(C)CC[C@@H](C)[C@H]1CC[C@H]2[C@@H]3CC=C4C[C@@H](O)CC[C@]4(C)[C@H]3CC[C@]12C

The same reaction in each source database:
- ModelSEED rxn44907: 24-methyldesmosterol + Donor-H2 = Acceptor + (24S)-methylcholest-5-en-3beta-ol
